Reactions of EC class 1.18.6 outside named pathways (BKMS-react)

- nitrogenase (EC 1.18.6.1): H2 = H+ + e-
   note: a part of multi-step reaction (see R05185, R00002+R00067+R00153+R02802+R04782); natural substrates
   ids: KEGG R00067; SABIO-RK 654; BRENDA BS373390
- nitrogenase (EC 1.18.6.1): 16 ATP + 16 H2O + 8 Reduced ferredoxin <=> 8 e- + 16 Orthophosphate + 16 ADP + 8 Oxidized ferredoxin
   note: a part of multi-step reaction (see R05185, R00002+R00067+R00153+R02802+R04782); natural substrates, protein
   ids: KEGG R00002
- nitrogenase (EC 1.18.6.1): Hydrazine + 2 e- + 2 H+ <=> 2 Ammonia
   note: a part of multi-step reaction (see R05185, R00002+R00067+R00153+R02802+R04782); natural substrates
   ids: KEGG R00153
- nitrogenase (EC 1.18.6.1): Nitrogen + 2 e- + 2 H+ <=> Diimine
   note: a part of multi-step reaction (see R05185, R00002+R00067+R00153+R02802+R04782); natural substrates
   ids: KEGG R02802
- nitrogenase (EC 1.18.6.1): Diimine + 2 e- + 2 H+ <=> Hydrazine
   note: a part of multi-step reaction (see R05185, R00002+R00067+R00153+R02802+R04782); natural substrates
   ids: KEGG R04782
- nitrogenase (EC 1.18.6.1): reduced ferredoxin [iron-sulfur] cluster + acetylene + ATP + H2O = oxidized ferredoxin [iron-sulfur] cluster + H2 + ethene + ADP + phosphate + H+
   note: natural substrates, generic, protein
   ids: MetaCyc RXN-20190
- nitrogenase (EC 1.18.6.1): hydrazine + reduced ferredoxin = 2 NH3 + oxidized ferredoxin
   note: natural substrates
   ids: BRENDA BS440269
- nitrogenase (EC 1.18.6.1): N2 + 4 reduced ferredoxin = hydrazine + 4 oxidized ferredoxin
   note: natural substrates
   ids: BRENDA BS440337
- nitrogenase (EC 1.18.6.1): 6 reduced flavodoxin + N2 + 6 H2O + 6 ATP = 6 oxidized flavodoxin + 2 NH3 + 6 H+ + 6 ADP + 6 phosphate
   note: natural substrates
   ids: BRENDA BS289220
- nitrogenase (EC 1.18.6.1): nitrite + H+ + ATP + reduced ferredoxin = NH3 + 2 H2O + 12 ADP + 12 phosphate + oxidized ferredoxin
   note: natural substrates
   ids: BRENDA BS440360
- nitrogenase (EC 1.18.6.1): N2 + 8 e- + 16 ATP + 8 H+ = 2 NH3 + H2 + 16 ADP + 16 phosphate
   note: natural substrates, generic
   ids: BRENDA BS394924
- nitrogenase (EC 1.18.6.1): hydroxylamine + reduced ferredoxin = NH3 + H2O + oxidized ferredoxin
   note: natural substrates
   ids: BRENDA BS376975
- nitrogenase (EC 1.18.6.1): nitrite + 4 reduced ferredoxin + 5 H+ = hydroxylamine + H2O + 4 oxidized ferredoxin
   note: natural substrates
   ids: BRENDA BS440356